Cellulose (cpd11746) in ModelSEED biochemistry

formula C6H10O5R2, charge 0, mass 164.0

Synonyms: (1,4-beta-D-Glucosyl)n; (1,4-beta-D-Glucosyl)n+1; (1,4-beta-D-Glucosyl)n-1; 1,4-beta-D-Glucan; 1,4-beta-D-glucan; 1,4-beta-Glucan; Microcrystalline cellulose; [(1->4)-beta-D-glucosyl](n)

KEGG C00760, G10481

Formed in:
- UDP-glucose <=> UDP + Cellulose (rxn15557, EC 2.4.1.12)
- Cellulose [inside] <=> Cellulose [outside] (rxn33802)
Consumed in:
- Phosphate + Cellulose <=> Glucose-1-phosphate (rxn15556, EC 2.4.1.49)
- GDP + Cellulose <=> GDP-glucose (rxn15559, EC 2.4.1.29)
- H2O + Cellulose <=> beta-D-Glucose (rxn15575, EC 3.2.1.21)
- H2O + 2 Cellulose <=> CELB (rxn15597, EC 3.2.1.4, 3.2.1.91)
- Cellulose <=> Cellulose_biomass (rxn31110)
- Cellulose <=> C00760_biomass (rxn31630)